Saquinavir
Mus musculus, Comparative Toxicogenomics Database, MeSH D019258

Saquinavir results in decreased expression of mRNA:
- Lpl, Me1 (PMID 11741158)
- Adipoq (PMID 15865214)

Saquinavir results in increased expression of mRNA:
- Il6, Tnf (PMID 15865214)

Saquinavir results in increased expression of protein:
- Il6, Tnf (PMID 15865214)

Saquinavir results in decreased expression of protein:
- Adipoq (PMID 15865214)

Saquinavir results in decreased activity of protein:
- Lpl (PMID 11786383)

Interactions in context:
- ABCB1A protein affects the uptake of Saquinavir (PMID 10562306)
- ABCB1B protein affects the uptake of Saquinavir (PMID 10562306)
- Rosiglitazone inhibits the reaction [Saquinavir results in decreased secretion of ADIPOQ protein] (PMID 15865214)
- [Zidovudine co-treated with Lamivudine co-treated with Saquinavir] results in decreased expression of ADIPOQ mRNA (PMID 16931933)
- [Zidovudine co-treated with Lamivudine co-treated with Saquinavir] results in increased expression of AEBP1 mRNA (PMID 16931933)
- [Zidovudine co-treated with Lamivudine co-treated with Saquinavir] results in increased expression of ALOX5AP mRNA (PMID 16931933)
- [Zidovudine co-treated with Lamivudine co-treated with Saquinavir] results in increased expression of ARPP21 mRNA (PMID 16931933)
- [Zidovudine co-treated with Lamivudine co-treated with Saquinavir] results in increased expression of ASIC2 mRNA (PMID 16931933)
- [Zidovudine co-treated with Lamivudine co-treated with Saquinavir] results in increased expression of C1R mRNA (PMID 16931933)
- [Zidovudine co-treated with Lamivudine co-treated with Saquinavir] results in increased expression of C3AR1 mRNA (PMID 16931933)
- [Zidovudine co-treated with Lamivudine co-treated with Saquinavir] results in decreased expression of CD36 mRNA (PMID 16931933)
- [Zidovudine co-treated with Lamivudine co-treated with Saquinavir] results in decreased expression of CFD mRNA (PMID 16931933)
- [Zidovudine co-treated with Lamivudine co-treated with Saquinavir] results in decreased expression of CIDEC mRNA (PMID 16931933)
- [Zidovudine co-treated with Lamivudine co-treated with Saquinavir] results in decreased expression of CLCN3 mRNA (PMID 16931933)
- Saquinavir inhibits the reaction [Morphine results in increased expression of CYBB protein] (PMID 14871405)
- [Zidovudine co-treated with Lamivudine co-treated with Saquinavir] results in increased expression of D0KIST5 mRNA (PMID 16931933)
- [Zidovudine co-treated with Lamivudine co-treated with Saquinavir] results in increased expression of DCN mRNA (PMID 16931933)
- [Zidovudine co-treated with Lamivudine co-treated with Saquinavir] results in increased expression of DUSP3 mRNA (PMID 16931933)
- [Zidovudine co-treated with Lamivudine co-treated with Saquinavir] results in decreased expression of ELOVL3 mRNA (PMID 16931933)
- [Zidovudine co-treated with Lamivudine co-treated with Saquinavir] results in decreased expression of ESR2 mRNA (PMID 16931933)
- [Zidovudine co-treated with Lamivudine co-treated with Saquinavir] results in increased expression of ETV6 mRNA (PMID 16931933)
- [Zidovudine co-treated with Lamivudine co-treated with Saquinavir] results in increased expression of FADS2 mRNA (PMID 16931933)
- [Zidovudine co-treated with Lamivudine co-treated with Saquinavir] results in decreased expression of FAIM mRNA (PMID 16931933)
- [Zidovudine co-treated with Lamivudine co-treated with Saquinavir] results in decreased expression of G0S2 mRNA (PMID 16931933)
- [Zidovudine co-treated with Lamivudine co-treated with Saquinavir] results in decreased expression of GANC mRNA (PMID 16931933)
- [Zidovudine co-treated with Lamivudine co-treated with Saquinavir] results in increased expression of GUCY1B1 mRNA (PMID 16931933)
- [Zidovudine co-treated with Lamivudine co-treated with Saquinavir] results in decreased expression of H4C9 mRNA (PMID 16931933)
- [Zidovudine co-treated with Lamivudine co-treated with Saquinavir] results in decreased expression of HADH mRNA (PMID 16931933)
- [Zidovudine co-treated with Lamivudine co-treated with Saquinavir] results in increased expression of HCN1 mRNA (PMID 16931933)
- [Zidovudine co-treated with Lamivudine co-treated with Saquinavir] results in increased expression of IKZF4 mRNA (PMID 16931933)
- Rosiglitazone inhibits the reaction [Saquinavir results in increased expression of IL6 mRNA] (PMID 15865214)
- [Zidovudine co-treated with Lamivudine co-treated with Saquinavir] results in increased expression of KLHL28 mRNA (PMID 16931933)
- [Zidovudine co-treated with Lamivudine co-treated with Saquinavir] results in increased expression of LAMC2 mRNA (PMID 16931933)
- [Zidovudine co-treated with Lamivudine co-treated with Saquinavir] results in decreased expression of LEF1 mRNA (PMID 16931933)
- [Zidovudine co-treated with Lamivudine co-treated with Saquinavir] results in decreased expression of LEP mRNA (PMID 16931933)
- [Zidovudine co-treated with Lamivudine co-treated with Saquinavir] results in increased expression of LY6F mRNA (PMID 16931933)
- [Zidovudine co-treated with Lamivudine co-treated with Saquinavir] results in increased expression of LY6I mRNA (PMID 16931933)
- [Zidovudine co-treated with Lamivudine co-treated with Saquinavir] results in decreased expression of MCP mRNA (PMID 16931933)
- [Zidovudine co-treated with Lamivudine co-treated with Saquinavir] results in increased expression of MGAT4C mRNA (PMID 16931933)
- [Zidovudine co-treated with Lamivudine co-treated with Saquinavir] results in decreased expression of MRAP mRNA (PMID 16931933)
- [Zidovudine co-treated with Lamivudine co-treated with Saquinavir] results in increased expression of MYOD1 mRNA (PMID 16931933)
- [Zidovudine co-treated with Lamivudine co-treated with Saquinavir] results in increased expression of NAP1L5 mRNA (PMID 16931933)
- [Zidovudine co-treated with Lamivudine co-treated with Saquinavir] results in decreased expression of NOCT mRNA (PMID 16931933)
- [Zidovudine co-treated with Lamivudine co-treated with Saquinavir] results in increased expression of NUP210 mRNA (PMID 16931933)
- [Zidovudine co-treated with Lamivudine co-treated with Saquinavir] results in increased expression of OAZ3 mRNA (PMID 16931933)
- [Zidovudine co-treated with Lamivudine co-treated with Saquinavir] results in increased expression of OR8G37 mRNA (PMID 16931933)
- [Zidovudine co-treated with Lamivudine co-treated with Saquinavir] results in increased expression of PCDH15 mRNA (PMID 16931933)
- [Zidovudine co-treated with Lamivudine co-treated with Saquinavir] results in decreased expression of PFKFB3 mRNA (PMID 16931933)
- [Zidovudine co-treated with Lamivudine co-treated with Saquinavir] results in decreased expression of PHF6 mRNA (PMID 16931933)
- [Zidovudine co-treated with Lamivudine co-treated with Saquinavir] results in increased expression of PIDD1 mRNA (PMID 16931933)
- [Zidovudine co-treated with Lamivudine co-treated with Saquinavir] results in increased expression of PIWIL2 mRNA (PMID 16931933)
- [Zidovudine co-treated with Lamivudine co-treated with Saquinavir] results in decreased expression of POU5F1 mRNA (PMID 16931933)
- [Zidovudine co-treated with Lamivudine co-treated with Saquinavir] results in increased expression of PPN mRNA (PMID 16931933)
- [Zidovudine co-treated with Lamivudine co-treated with Saquinavir] results in increased expression of PRDM1 mRNA (PMID 16931933)
- [Zidovudine co-treated with Lamivudine co-treated with Saquinavir] results in increased expression of PRL2C2 mRNA (PMID 16931933)
- [Zidovudine co-treated with Lamivudine co-treated with Saquinavir] results in increased expression of PRL2C3 mRNA (PMID 16931933)
- [Zidovudine co-treated with Lamivudine co-treated with Saquinavir] results in increased expression of PRL2C4 mRNA (PMID 16931933)
- [Zidovudine co-treated with Lamivudine co-treated with Saquinavir] results in decreased expression of REEP6 mRNA (PMID 16931933)
- [Zidovudine co-treated with Lamivudine co-treated with Saquinavir] results in increased expression of RNF151 mRNA (PMID 16931933)
- [Zidovudine co-treated with Lamivudine co-treated with Saquinavir] results in decreased expression of RPAIN mRNA (PMID 16931933)
- [Zidovudine co-treated with Lamivudine co-treated with Saquinavir] results in decreased expression of S100A8 mRNA (PMID 16931933)
- [Zidovudine co-treated with Lamivudine co-treated with Saquinavir] results in increased expression of SERPINA1A mRNA (PMID 16931933)
- Saquinavir inhibits the reaction [Morphine results in increased expression of SOD2 protein] (PMID 14871405)
- [Zidovudine co-treated with Lamivudine co-treated with Saquinavir] results in increased expression of SPINK5 mRNA (PMID 16931933)
- [Zidovudine co-treated with Lamivudine co-treated with Saquinavir] results in increased expression of SVAL2 mRNA (PMID 16931933)
- [Zidovudine co-treated with Lamivudine co-treated with Saquinavir] results in increased expression of TIMP2 mRNA (PMID 16931933)
- Rosiglitazone inhibits the reaction [Saquinavir results in increased expression of TNF mRNA] (PMID 15865214)
- [Zidovudine co-treated with Lamivudine co-treated with Saquinavir] results in increased expression of TRIM42 mRNA (PMID 16931933)
- [Zidovudine co-treated with Lamivudine co-treated with Saquinavir] results in increased expression of WNT10A mRNA (PMID 16931933)

Effects on cell and tissue processes:
- Saquinavir results in decreased adipose tissue development, in Swiss 3T3 Cells (PMID 11741158)
- Saquinavir results in decreased adipose tissue development, in Adipocytes, Cell Line (PMID 15865214)
- Saquinavir inhibits the reaction [Morphine results in increased apoptotic process], in Mesangial Cells (PMID 14871405)
- Saquinavir results in decreased apoptotic process, in Mesangial Cells (PMID 14871405)
- Saquinavir results in decreased lipid biosynthetic process, in 3T3-L1 Cells (PMID 11786383)
- Saquinavir results in increased lipid catabolic process, in 3T3-L1 Cells (PMID 11786383)
- Saquinavir inhibits the reaction [Morphine results in increased response to oxidative stress], in Mesangial Cells (PMID 14871405)
- Saquinavir results in decreased response to oxidative stress, in Mesangial Cells (PMID 14871405)
